perhexiline maleate
Homo sapiens, Comparative Toxicogenomics Database, MeSH C023470

Perhexiline maleate results in increased expression of mRNA:
- ATF4, ATF6, DDIT3, EIF2AK3, ERN1 (PMID 33309543)

Perhexiline maleate results in increased expression of protein:
- ATF4, DDIT3 (PMID 33309543)

Perhexiline maleate results in increased phosphorylation of protein:
- EIF2S1 (PMID 33309543)

Perhexiline maleate results in decreased activity of protein:
- KCNH2 (PMID 28551711)

Perhexiline maleate results in increased splicing of mRNA:
- XBP1 (PMID 33309543)

Interactions in context:
- 4-phenylbutyric acid inhibits the reaction [perhexiline maleate results in increased expression of ATF4 protein] (PMID 33309543)
- CYP2D6 protein inhibits the reaction [[perhexiline maleate results in increased abundance of Perhexiline] which results in increased expression of ATF4 mRNA] (PMID 36083301)
- [perhexiline maleate results in increased abundance of Perhexiline] which results in increased expression of ATF4 mRNA (PMID 36083301)
- SB 239063 inhibits the reaction [perhexiline maleate results in increased expression of ATF4 protein] (PMID 33309543)
- CYP2D6 protein inhibits the reaction [[perhexiline maleate results in increased abundance of Perhexiline] which results in increased expression of ATF6 mRNA] (PMID 36083301)
- [perhexiline maleate results in increased abundance of Perhexiline] which results in increased expression of ATF6 mRNA (PMID 36083301)
- CYP1A2 protein results in increased hydroxylation of [perhexiline maleate results in increased abundance of Perhexiline] (PMID 36083301)
- CYP1A2 protein results in increased metabolism of [perhexiline maleate results in increased abundance of Perhexiline] (PMID 36083301)
- CYP2C19 protein results in increased hydroxylation of [perhexiline maleate results in increased abundance of Perhexiline] (PMID 36083301)
- CYP2C19 protein results in increased metabolism of [perhexiline maleate results in increased abundance of Perhexiline] (PMID 36083301)
- CYP2D6 protein inhibits the reaction [[perhexiline maleate results in increased abundance of Perhexiline] which results in increased expression of DDIT3 mRNA] (PMID 36083301)
- CYP2D6 protein inhibits the reaction [[perhexiline maleate results in increased abundance of Perhexiline] which results in increased expression of DDIT3 protein] (PMID 36083301)
- CYP2D6 protein inhibits the reaction [[perhexiline maleate results in increased abundance of Perhexiline] which results in increased expression of EIF2AK3 mRNA] (PMID 36083301)
- CYP2D6 protein inhibits the reaction [[perhexiline maleate results in increased abundance of Perhexiline] which results in increased expression of ERN1 mRNA] (PMID 36083301)
- CYP2D6 protein results in increased hydroxylation of [perhexiline maleate results in increased abundance of Perhexiline] (PMID 36083301)
- CYP3A4 protein results in increased hydroxylation of [perhexiline maleate results in increased abundance of Perhexiline] (PMID 36083301)
- CYP3A4 protein results in increased metabolism of [perhexiline maleate results in increased abundance of Perhexiline] (PMID 36083301)
- 4-phenylbutyric acid inhibits the reaction [perhexiline maleate results in increased expression of DDIT3 protein] (PMID 33309543)
- [perhexiline maleate results in increased abundance of Perhexiline] which results in increased expression of DDIT3 mRNA (PMID 36083301)
- [perhexiline maleate results in increased abundance of Perhexiline] which results in increased expression of DDIT3 protein (PMID 36083301)
- SB 239063 inhibits the reaction [perhexiline maleate results in increased expression of DDIT3 protein] (PMID 33309543)
- [perhexiline maleate results in increased abundance of Perhexiline] which results in increased expression of EIF2AK3 mRNA (PMID 36083301)
- [perhexiline maleate results in increased abundance of Perhexiline] which results in increased expression of ERN1 mRNA (PMID 36083301)

Effects on cell and tissue processes:
- CYP2D6 protein inhibits the reaction [[[perhexiline maleate results in increased abundance of Perhexiline] which affects ATP metabolic process] which results in decreased abundance of Adenosine Triphosphate], in Hep G2 Cells (PMID 36083301)
- [perhexiline maleate results in increased abundance of Perhexiline] which affects ATP metabolic process, in Hepatocytes, Cells, Cultured (PMID 36083301)
- [perhexiline maleate results in increased abundance of Perhexiline] which affects ATP metabolic process, in Hep G2 Cells (PMID 36083301)
- [[perhexiline maleate results in increased abundance of Perhexiline] which affects ATP metabolic process] which results in decreased abundance of Adenosine Triphosphate, in Hepatocytes, Cells, Cultured (PMID 36083301)
- [[perhexiline maleate results in increased abundance of Perhexiline] which affects ATP metabolic process] which results in decreased abundance of Adenosine Triphosphate, in Hep G2 Cells (PMID 36083301)
- Quinidine inhibits the reaction [CYP2D6 protein inhibits the reaction [[[perhexiline maleate results in increased abundance of Perhexiline] which affects ATP metabolic process] which results in decreased abundance of Adenosine Triphosphate]], in Hep G2 Cells (PMID 36083301)
- 4-phenylbutyric acid inhibits the reaction [perhexiline maleate results in increased cell death], in Hep G2 Cells (PMID 33309543)
- ATF4 protein affects the reaction [perhexiline maleate results in increased cell death], in Hep G2 Cells (PMID 33309543)
- CYP2D6 protein inhibits the reaction [[perhexiline maleate results in increased abundance of Perhexiline] which results in increased cell death], in Hep G2 Cells (PMID 36083301)
- [perhexiline maleate results in increased abundance of Perhexiline] which results in increased cell death, in Hep G2 Cells (PMID 36083301)
- perhexiline maleate results in increased cell death, in Hepatocytes, Cells, Cultured (PMID 33309543)
- perhexiline maleate results in increased cell death, in Hep G2 Cells (PMID 33309543)
- perhexiline maleate results in increased cell death, in Hepatocytes, Cell Line, Tumor (PMID 33309543)
- Quinidine inhibits the reaction [CYP2D6 protein inhibits the reaction [[perhexiline maleate results in increased abundance of Perhexiline] which results in increased cell death]], in Hep G2 Cells (PMID 36083301)
- salubrinal inhibits the reaction [perhexiline maleate results in increased cell death], in Hep G2 Cells (PMID 33309543)
- SB 239063 inhibits the reaction [perhexiline maleate results in increased cell death], in Hep G2 Cells (PMID 33309543)
- CYP2D6 protein affects the reaction [Galactose promotes the reaction [[perhexiline maleate results in increased abundance of Perhexiline] which results in decreased cellular metabolic process]], in Hep G2 Cells (PMID 36083301)
- CYP2D6 protein inhibits the reaction [[perhexiline maleate results in increased abundance of Perhexiline] which results in decreased cellular metabolic process], in Hep G2 Cells (PMID 36083301)
- CYP3A4 protein affects the reaction [Galactose promotes the reaction [[perhexiline maleate results in increased abundance of Perhexiline] which results in decreased cellular metabolic process]], in Hep G2 Cells (PMID 36083301)
- Galactose promotes the reaction [[perhexiline maleate results in increased abundance of Perhexiline] which results in decreased cellular metabolic process], in Hep G2 Cells (PMID 36083301)
- [perhexiline maleate results in increased abundance of Perhexiline] which results in decreased cellular metabolic process, in Hep G2 Cells (PMID 36083301)
- Quinidine inhibits the reaction [CYP2D6 protein inhibits the reaction [[perhexiline maleate results in increased abundance of Perhexiline] which results in decreased cellular metabolic process]], in Hep G2 Cells (PMID 36083301)
- 4-phenylbutyric acid inhibits the reaction [perhexiline maleate results in increased cysteine-type endopeptidase activity], in Hep G2 Cells (PMID 33309543)
- ATF4 protein affects the reaction [perhexiline maleate results in increased cysteine-type endopeptidase activity], in Hep G2 Cells (PMID 33309543)
- CYP2D6 protein inhibits the reaction [[perhexiline maleate results in increased abundance of Perhexiline] which results in increased cysteine-type endopeptidase activity], in Hep G2 Cells (PMID 36083301)
- [perhexiline maleate results in increased abundance of Perhexiline] which results in increased cysteine-type endopeptidase activity, in Hep G2 Cells (PMID 36083301)
- perhexiline maleate results in increased cysteine-type endopeptidase activity, in Hep G2 Cells (PMID 33309543)
- salubrinal inhibits the reaction [perhexiline maleate results in increased cysteine-type endopeptidase activity], in Hep G2 Cells (PMID 33309543)
- SB 239063 inhibits the reaction [perhexiline maleate results in increased cysteine-type endopeptidase activity], in Hep G2 Cells (PMID 33309543)
- perhexiline maleate results in decreased protein secretion, in Hep G2 Cells (PMID 33309543)
- CYP2D6 protein inhibits the reaction [[perhexiline maleate results in increased abundance of Perhexiline] which affects regulation of mitochondrial membrane potential], in Hep G2 Cells, Mitochondria (PMID 36083301)
- CYP3A4 protein inhibits the reaction [[perhexiline maleate results in increased abundance of Perhexiline] which affects regulation of mitochondrial membrane potential], in Hep G2 Cells, Mitochondria (PMID 36083301)
- [perhexiline maleate results in increased abundance of Perhexiline] which affects regulation of mitochondrial membrane potential, in Hep G2 Cells, Mitochondria (PMID 36083301)
